Relations of Homo sapiens DUX4L17 in Comparative Toxicogenomics Database, through Pathway Commons

DUX4L17 is affected by calcitriol [PMID 21592394]; testosterone [PMID 21592394].